Hypoxia-dependent proliferation of myoblasts
Organism: Mus musculus. WikiPathways WP5024.
Classified as: myoblast; signaling pathway; phosphatidylinositol 3-kinase-Akt signaling pathway

Molecular mechanisms involved in myogenic proliferation during hypoxia. Black arrow: activation of the signaling pathway/ protein/ molecule. Blunt red arrow: inhibition of the signaling pathway/protein/ molecule.

How the pathway is wired (the order is not curated; it follows the arrows of the diagram):
1. DDIT44 -> (TSC2, TSC1) (PMID 22006022)
2. DDIT44 -| MTOR1 (PMID 22006022)
3. (TSC2, TSC1) -| RHEB (PMID 22006022)
4. RHEB -> MTOR1 (PMID 22006022)
5. MTOR1 -> Elf4E (dashed line; PMID 24963562)
6. Elf4E -> MYOD1 (dashed line; PMID 24963562)
7. MYOD1 -> proliferation and late differentiation (PMID 14715915)
8. MYOD1 -> MYOG (dashed line; PMID 26468276)
9. (Smad3, Smad2) -| AKT (Akt1) (PMID 14459935)
10. (Smad3, Smad2) -| MYOD1 (PMID 11459935)
11. AKT (Akt1) -| (TSC2, TSC1) (PMID 22006022)
12. AKT (Akt1) -> MTOR1 (dashed line; PMID 24963862)
13. AKT (Akt1) -> (VEGF (Vegfa), HGF, IGF1, FGF (Fgf1)) (dashed line; PMID 27056755)
14. AKT (Akt1) -| Fbxo32 (PMID 15125842)
15. (VEGF (Vegfa), HGF, IGF1, FGF (Fgf1)) -| PI3K (PMID 27056755)
16. PI3K -> AKT (Akt1) (dashed line; PMID 24963862)
17. AMPK -| MTOR1 (PMID 22006022)
18. Calcitriol (Calca) -| MSTN (PMID 21673099)
19. MSTN -> Smad3 (dashed line; PMID 11459935)
20. MSTN -> PI3KR1 (dashed line; PMID 24963862)
21. PI3KR1 -| PI3K (PMID 24963862)
22. (Trim63, Fbxo32) -| MYOD1 (PMID 15125842)
23. MYF5 -> proliferation and late differentiation (PMID 14715915)

Members (19): Vegfa, Mstn, Trim63, Myod1, Tsc2, Hgf, Fbxo32, Myf5, Tsc1, Calca, Akt1, Smad3, Igf1, Ddit4, Rheb, Fgf1, Mtor, Smad2, Myog

References:
- Majmundar AJ et al. (2012) O(2) regulates skeletal muscle progenitor differentiation through phosphatidylinositol 3-kinase/AKT signaling. Mol Cell Biol. PMID 22006022
- Stitt TN et al. (2004) The IGF-1/PI3K/Akt pathway prevents expression of muscle atrophy-induced ubiquitin ligases by inhibiting FOXO transcription factors. Mol Cell. PMID 15125842
- Hauerslev S et al. (2014) Muscle atrophy reversed by growth factor activation of satellite cells in a mouse muscle atrophy model. PLoS One. PMID 24963862
- Garcia LA et al. (2011) 1,25(OH)2vitamin D3 stimulates myogenic differentiation by inhibiting cell proliferation and modulating the expression of promyogenic growth factors and myostatin in C2C12 skeletal muscle cells. Endocrinology. PMID 21673099
- Wang C et al. (2015) Hypoxia Inhibits Myogenic Differentiation through p53 Protein-dependent Induction of Bhlhe40 Protein. J Biol Chem. PMID 26468276
- KRUPER DC et al. (1961) Delayed object-quality discriminations in hemicerebrectomized monkeys. J Comp Physiol Psychol. PMID 14459935
- Lee SJ et al. (2001) Regulation of myostatin activity and muscle growth. Proc Natl Acad Sci U S A. PMID 11459935
- Fonville M et al. (2014) Human exposure to tickborne relapsing fever spirochete Borrelia miyamotoi, the Netherlands. Emerg Infect Dis. PMID 24963562
- Chargé SB et al. (2004) Cellular and molecular regulation of muscle regeneration. Physiol Rev. PMID 14715915
- Zhang GW et al. (2016) Edaravone promotes activation of resident cardiac stem cells by transplanted mesenchymal stem cells in a rat myocardial infarction model. J Thorac Cardiovasc Surg. PMID 27056755